EC 2.7.1.41: glucose-1-phosphate phosphodismutase

Class: Transferases (EC 2.-.-.-) > Transferring phosphorus-containing groups (EC 2.7.-.-) > Phosphotransferases with an alcohol group as acceptor (EC 2.7.1.-)
Reaction catalysed:
- 2 D-glucopyranose 1-phosphate = D-glucose 1,6-bisphosphate + D-glucose
Rhea reactions: 2 D-glucopyranose 1-phosphate = D-glucose 1,6-bisphosphate + D-glucose (RHEA:16397)
